Drug: Placenta extract
KEGG drug D08823
Also called: Melsmon (TN)

## Efficacy
Tissue therapy agent

## Classification
Therapeutic category of drugs in Japan > 3  Agents affecting metabolism > 32  Nutrients, tonics > 325  Protein and amino acid preparations > 3259  Others
Risk category of Japanese OTC drugs > Second-class OTC drugs > Crude drugs > Chorionic villi hydrolysate
Risk category of Japanese OTC drugs > Third-class OTC drugs > Crude drugs > Chorionic villi hydrolysate

## Comment
Therapeutic category: 3259
Product: D08823<JP>

## Cross-references
PubChem: 96025506
